ModelSEED biochemistry: transport reactions without an EC number (part 1 of 32)

5116 reactions.

Phosphoenolpyruvate [inside] + TRHL [outside] => Pyruvate [inside] + Trehalose 6-phosphate [inside]
  trehalose transport via PEP:Pyr PTS, rxn02005; dG'0 -9.4 +/- 1.5 kcal/mol (dGPredictor); MetaCyc TRANS-RXN-168; BiGG TREpts, TREptspp; also called sucrose-specific PTS system IIBC component; trehalose phosphotransferase system
H2O [inside] + ATP [inside] + Heme [outside] => ADP [inside] + Phosphate [inside] + Heme [inside] + H+ [inside]
  Heme transport via ABC system, rxn05148; dG'0 -6.3 +/- 0.1 kcal/mol (eQuilibrator); MetaCyc TRANS-RXN-467, TRANS-RXN0-162; BiGG HEMEti; also called Heme-ABC transport; HemetransportviaABCsystem
H2O [inside] + ATP [inside] + Urea [outside] => ADP [inside] + Phosphate [inside] + H+ [inside] + Urea [inside]
  Urea-ABC transport, rxn05157; dG'0 -6.3 +/- 0.1 kcal/mol (eQuilibrator); Rhea 32803, 32804, 32805, 32806
H2O [inside] + ATP [inside] + Choline [outside] => ADP [inside] + Phosphate [inside] + H+ [inside] + Choline [inside]
  choline transport via ABC system, rxn05159; dG'0 -6.3 +/- 0.1 kcal/mol (eQuilibrator); MetaCyc RXN2B4Q-40; BiGG CHLabc, CHLabcpp; Rhea 38715, 38716, 38717, 38718; also called Choline-ABC transport
H2O [inside] + ATP [inside] + Galactose [outside] => ADP [inside] + Phosphate [inside] + H+ [inside] + Galactose [inside]
  D-galactose transport via ABC system, rxn05162; dG'0 -6.3 +/- 0.1 kcal/mol (eQuilibrator); MetaCyc ABC-18-RXN; BiGG GALabc, GALabcpp; Rhea 60156, 60157, 60158, 60159; also called D-Galactose ABC transport
H2O [inside] + ATP [inside] + Co2+ [outside] => ADP [inside] + Phosphate [inside] + H+ [inside] + Co2+ [inside]
  RXNBWI-115367.ce, rxn05166; dG'0 -6.3 +/- 0.1 kcal/mol (eQuilibrator); BiGG Coabc; Rhea 32779, 32780, 32781, 32782; also called Cobalt transport via ABC system; Cobalt-ABC transport
H2O [inside] + ATP [inside] + Xylose [outside] => ADP [inside] + Phosphate [inside] + H+ [inside] + Xylose [inside]
  D-xylose transport via ABC system, rxn05167; dG'0 -6.3 +/- 0.1 kcal/mol (eQuilibrator); BiGG XYLabc, XYLabcpp; Rhea 29899, 29900, 29901, 29902; also called D-Xylose-ABC transport
H2O [inside] + ATP [inside] + L-Arabinose [outside] => ADP [inside] + Phosphate [inside] + H+ [inside] + L-Arabinose [inside]
  L-arabinose transport via ABC system, rxn05173; dG'0 -6.3 +/- 0.1 kcal/mol (eQuilibrator); BiGG ARBabc, ARBabcpp; Rhea 30007, 30008, 30009, 30010; also called L-Arabinose-ABC transport
H2O [inside] + ATP [inside] + D-Aspartate [outside] => ADP [inside] + Phosphate [inside] + H+ [inside] + D-Aspartate [inside]
  D-Aspartate-ABC transport, rxn05178; dG'0 -6.3 +/- 0.1 kcal/mol (eQuilibrator)
H2O [inside] + ATP [inside] + Carnitine [outside] => ADP [inside] + Phosphate [inside] + H+ [inside] + Carnitine [inside]
  Carnitine-ABC transport, rxn05180; dG'0 -6.3 +/- 0.1 kcal/mol (eQuilibrator); MetaCyc TRANS-RXN-450; BiGG CRNabc, CRNabcpp; Rhea 38719, 38720, 38721, 38722; also called L-carnitine transport via ABC system
H2O [inside] + ATP [inside] + Tungsten [outside] => ADP [inside] + Phosphate [inside] + H+ [inside] + Tungsten [inside]
  Tungsten ABC transport, rxn05182; dG'0 -6.3 +/- 0.1 kcal/mol (eQuilibrator)
H2O [inside] + ATP [inside] + Choline sulfate [outside] => ADP [inside] + Phosphate [inside] + H+ [inside] + Choline sulfate [inside]
  Choline ABC transport, rxn05184; dG'0 -6.3 +/- 0.1 kcal/mol (eQuilibrator); also called Choline sulfate ABC transporter; choline sulfate transport in via ABC system
H2O [inside] + ATP [inside] + Vitamin B12 [outside] => ADP [inside] + Phosphate [inside] + H+ [inside] + Vitamin B12 [inside]
  Vitamin ABC transport, rxn05187; dG'0 -6.3 +/- 0.1 kcal/mol (eQuilibrator)
H2O [inside] + ATP [inside] + Ferrichrome [outside] => ADP [inside] + Phosphate [inside] + H+ [inside] + Ferrichrome [inside]
  ferrichrome transport via ABC system, rxn05188; dG'0 -6.3 +/- 0.1 kcal/mol (eQuilibrator); MetaCyc TRANS-RXN-298; BiGG FECRMabcpp, FERRICHabc; also called Ferrichrome ABC transport
H2O [inside] + ATP [inside] + Fe-enterochlin [outside] => ADP [inside] + Phosphate [inside] + H+ [inside] + Fe-enterochlin [inside]
  Fe-enterobactin-ABC transport, rxn05190; dG'0 -6.3 +/- 0.1 kcal/mol (eQuilibrator); BiGG FEENTERabcpp; also called Fe-enterobactin transport via ABC system
H2O [inside] + ATP [inside] + Alkylphosphonate [outside] => ADP [inside] + Phosphate [inside] + H+ [inside] + Alkylphosphonate [inside]
  Alkylphosphonate ABC transport, rxn05191; dG'0 -6.3 +/- 0.1 kcal/mol (eQuilibrator)
H2O [inside] + ATP [inside] + crotonobetaine [outside] => ADP [inside] + Phosphate [inside] + H+ [inside] + crotonobetaine [inside]
  Crotono-betaine ABC transport, rxn05192; dG'0 -6.3 +/- 0.1 kcal/mol (eQuilibrator); BiGG CTBTabcpp; also called Crotonobetaine transport in via ABC system; crotonobetaine transport via ABC system
H2O [inside] + ATP [inside] + Butyro-betaine [outside] => ADP [inside] + Phosphate [inside] + H+ [inside] + Butyro-betaine [inside]
  Butyro-betaine ABC transport, rxn05193; dG'0 -6.3 +/- 0.1 kcal/mol (eQuilibrator)
H2O [inside] + ATP [inside] + 2-(beta-D-Glucosyl)-sn-glycerol [outside] => ADP [inside] + Phosphate [inside] + H+ [inside] + 2-(beta-D-Glucosyl)-sn-glycerol [inside]
  2-(beta-D-Glucosyl)-sn-glycerol ABC transport, rxn05194; dG'0 -6.3 +/- 0.1 kcal/mol (eQuilibrator)
H2O [inside] + ATP [inside] + Glutamine [outside] => ADP [inside] + Phosphate [inside] + H+ [inside] + Glutamine [inside]
  Glutamine-ABC transport, rxn05196; dG'0 -6.3 +/- 0.1 kcal/mol (eQuilibrator)
H+ [outside] + Cytidine [outside] <=> H+ [inside] + Cytidine [inside]
  Transport of cytidine, extracellular, rxn05198; MetaCyc TRANS-RXN-108B; BiGG CYTDt2, CYTDt2pp, CYTDt2r, CYTDt2rpp, U176, U186; Rhea 29983, 29984, 29985, 29986; also called Cytidine ion-coupled transport; TRANS-RXN-108B.cp; Transport of cytidine; cytidine transport in via proton symport
H+ [outside] + Uridine [outside] <=> H+ [inside] + Uridine [inside]
  Uridine permease, rxn05199; MetaCyc TRANS-RXN-108I; BiGG FUI1_1, FUI1_2, FUI1_3, URIt2, URIt2pp, URIt2r; Rhea 29951, 29952, 29953, 29954; also called TRANS-RXN-108I.cp; Uridine ion-coupled transport; uridine transport in via proton symport; uridine transport in via proton symport, reversible
H+ [outside] + Thymidine [outside] <=> H+ [inside] + Thymidine [inside]
  Transport of thymidine, extracellular, rxn05200; MetaCyc TRANS-RXN-108H; BiGG THMDt2, THMDt2pp, THMDt2r, THMDt2rpp, U179, U187; Rhea 29955, 29956, 29957, 29958; also called TRANS-RXN-108H.cp; Thymidine ion-coupled transport; Transport of thymidine; thymidine transport in via proton symport
H+ [outside] + HYXN [outside] <=> H+ [inside] + HYXN [inside]
  TRANS-RXNBWI-115572.ce.maizeexp.HYPOXANTHINE_HYPOXANTHINE, rxn05201; MetaCyc TRANS-RXN0-562; BiGG HXANt2, HXANt2r, U201; also called Hypoxanthine ion-coupled transport; Transport of hypoxanthine; hypoxanthine reversible transport via proton symport; hypoxanthine transport in via proton symport
H+ [outside] + Guanine [outside] <=> H+ [inside] + Guanine [inside]
  TRANS-RXNBWI-115572.ce.maizeexp.GUANINE_GUANINE, rxn05203; MetaCyc TRANS-RXN0-578; BiGG FCY21_3, FCY22_3, FCY2_3, GUAt2, GUAt2pp, GUAt2r; also called Guanine ion-coupled transport; Purine-cytosine permease FCY2; guanine reversible transport via proton symport; guanine transport in via proton symport
H+ [outside] + Guanosine [outside] <=> H+ [inside] + Guanosine [inside]
  TRANS-RXNBWI-115572.ce.maizeexp.GUANOSINE_GUANOSINE, rxn05204; MetaCyc TRANS-RXN-474; BiGG GSNt2, GSNt2m, GSNt2pp, GSNt2r, U175, U192; also called Guanosine ion-coupled transport; Transport of guanosine; guanosine transport in via proton symport; guanosine transport via proton symport
H+ [outside] + Deoxycytidine [outside] <=> H+ [inside] + Deoxycytidine [inside]
  Transport of deoxycytidine, extracellular, rxn05205; MetaCyc TRANS-RXN-108D; BiGG DCYTt2, DCYTt2pp, U183, U189, U199; Rhea 29975, 29976, 29977, 29978; also called Deoxycytidine ion-coupled transport; TRANS-RXN-108D.cp; Transport of deoxycytidine; deoxycytidine transport in via proton symport
L-Malate [outside] + Na+ [outside] <=> L-Malate [inside] + Na+ [inside]
  Na+/malate symporter, rxn05207; also called L-malate transport by sodium-ion symport; L-malate transportby sodium-ion symport
H+ [inside] + L-Malate [inside] + D-Lactate [outside] + Na+ [outside] <=> H+ [outside] + L-Malate [outside] + D-Lactate [inside] + Na+ [inside]
  Na+ lactate / malate H+ antiporter, rxn05208
H+ [inside] + Na+ [outside] <=> H+ [outside] + Na+ [inside]
  TRANS-RXNBWI-115525.ce.maizeexp.NA+_NA+, rxn05209; MetaCyc TRANS-RXN-101; BiGG NAt3, NAt3_1, NAt3pp, NAt7, NHA1; Rhea 29419, 29420, 29421, 29422; also called Na+/H(+) antiporter; Na+/H+ antiporter; Proton sodium antiport; Sodium/proton antiport
Phosphate [outside] + Na+ [outside] <=> Phosphate [inside] + Na+ [inside]
  phosphate Na+ symporter, rxn05210; MetaCyc TRANS-RXN66-1159; also called Pi:Na+ symporter; sodium coupled phosphate plasma membrane transport
Cu2+ [outside] <=> Cu2+ [inside]
  RXN0-14.ce, rxn05212; MetaCyc RXN0-14; BiGG CU2tex, CU2tpp; Rhea 28703, 28704, 28705, 28706; also called RXN0-14.cd; RXN0-14.cp; copper (Cu+2) transport via diffusion; copper transport in via permease (no H+)
Ca2+ [outside] + H+ [outside] + Citrate [outside] <=> Ca2+ [inside] + H+ [inside] + Citrate [inside]
  citrate-Ca2+:H+ symporter, rxn05213; also called citrate transport in via Ca complex
H+ [outside] + Citrate [outside] + Mg [outside] <=> H+ [inside] + Citrate [inside] + Mg [inside]
  Citrate-Mg2+:H+ symporter, rxn05214; also called citrate transport in via Mg complex
L-Alanine [outside] + Na+ [outside] <=> L-Alanine [inside] + Na+ [inside]
  Alanine-Sodium symporter, rxn05215; MetaCyc TRANS-RXN-125; BiGG ALAt4, ALAt4pp, ALAt4r, ALAt7; Rhea 29283, 29284, 29285, 29286; also called Alanine-Sodiumsymporter; L-alanine transport in via sodium symport; L-alanine:Na+ symport; Neutral amino acid transporter (ala-L)
L-Glutamine [outside] + Na+ [outside] <=> L-Glutamine [inside] + Na+ [inside]
  Na+ Glutamine symporter, rxn05216; Rhea 68236, 68237, 68238, 68239
L-Aspartate [outside] + H+ [outside] <=> L-Aspartate [inside] + H+ [inside]
  TRANS-RXNBWI-115637.ce.maizeexp.L-ASPARTATE_L-ASPARTATE, rxn05217; dG'0 0.0 +/- 1.0 kcal/mol (Group contribution); BiGG AGC1_2, AGP3_2, ASPt2, ASPt2m, ASPt2n, ASPt2pp; also called Amino acid transporter (asp-L); Aspartate-H+ symport; General amino acid permease AGP3; L-aspartate reversible transport via proton symport
Glycine [outside] <=> Glycine [inside]
  TRANS-RXNBWI-115362.ce.maizeexp.GLY_GLY, rxn05218; dG'0 0.0 +/- 0.7 kcal/mol (Group contribution); MetaCyc TRANS-RXN0-537; BiGG GLYtex, U117; Rhea 70715, 70716, 70717, 70718; also called EX_gly_e; Glycine transport via diffusion; Glycine transporter; R_TCX1
L-Asparagine [outside] <=> L-Asparagine [inside]
  TRANS-RXNBWI-115362.ce.maizeexp.ASN_ASN, rxn05220; BiGG ASNtex; also called Asparagine uptake; EX_asn_L_e; L-asparagine transport via diffusion; transport of l-asparagine (passive)
L-Proline [outside] + Na+ [outside] <=> L-Proline [inside] + Na+ [inside]
  Na+/Proline-L symporter, rxn05221; MetaCyc TRANS-RXN-118; BiGG PROt4, PROt4pp, PROt4r; Rhea 28967, 28968, 28969, 28970; also called L-proline:Na+ symport; Na+:proline symport; Proline/Na+ symporter; TRANS-RXN-118.cp
L-Tryptophan [outside] <=> L-Tryptophan [inside]
  RXN66-449.ce, rxn05222; MetaCyc RXN66-449; BiGG TRPtex; also called EX_trp_L_e; JM_Cre_637; L-tryptophan transport via diffusion; tryptophan uptake
H2O [inside] + ATP [inside] + BIOT [outside] => ADP [inside] + Phosphate [inside] + H+ [inside] + BIOT [inside]
  Biotin ABC transporter, rxn05223; dG'0 -6.3 +/- 0.1 kcal/mol (eQuilibrator)
Riboflavin [outside] <=> Riboflavin [inside]
  Riboflavin permease, rxn05224; MetaCyc TRANS-RXN2G6Z-79; BiGG RIBFLVtm, U138; Rhea 35015, 35016, 35017, 35018; also called Riboflavin reversible transport; Riboflavin transport; TRANS-RXNBWI-2.cd; Transport of riboflavin
D-Glucose [outside] + H+ [inside] + D-Mannose [inside] <=> D-Glucose [inside] + H+ [outside] + D-Mannose [outside]
  glucose/mannose:H+ permease, rxn05225
D-Glucose [outside] + Phosphoenolpyruvate [inside] => Pyruvate [inside] + D-glucose-6-phosphate [inside]
  D-glucose transport via PEP:Pyr PTS, rxn05226; dG'0 -10.6 +/- 0.2 kcal/mol (eQuilibrator); BiGG GLCpts, GLCptspp; also called Glucose-phosphotransferase (PTS) system; mannitol-specific PTS system IIA component; mannitol-specific PTS system IIBC component; mannose-specific PTS system component IIAB
Sulfate [outside] <=> Sulfate [inside]
  TRANS-RXNBWI-115353.ce, rxn05238; BiGG SO4tex, SO4ti, SUL1, SUL2, YGR125W; Rhea 34983, 34984, 34985, 34986; also called EX_so4_e; R_TCP13; R_TCV1; Sulfate permease 1
L-Leucine [outside] + Na+ [outside] <=> L-Leucine [inside] + Na+ [inside]
  L-leucine transport in via sodium symport, rxn05240; MetaCyc TRANS-RXN-126B; BiGG LEUt2na, LEUt4; Rhea 29263, 29264, 29265, 29266; also called Branched-chain amino acid:Na+ symporter (Leucine); L-leucine:Na+ symport; TRANS-RXN-126B.cp
L-Isoleucine [outside] + Na+ [outside] <=> L-Isoleucine [inside] + Na+ [inside]
  L-isoleucine transport in via sodium symport, rxn05241; MetaCyc TRANS-RXN-126; BiGG ILEt2na, ILEt4; Rhea 29275, 29276, 29277, 29278; also called Branched-chain amino acid:Na+ symporter (Isoleucine); L-isoleucine:Na+ symport; TRANS-RXN-126.cp
L-Valine [outside] + Na+ [outside] <=> L-Valine [inside] + Na+ [inside]
  L-valine transport in via sodium symport, rxn05242; MetaCyc TRANS-RXN-126A; BiGG VALt2na, VALt4; Rhea 29267, 29268, 29269, 29270; also called Branched-chain amino acid:Na+ symporter (Valine); L-valine:Na+ symport; TRANS-RXN-126A.cp
H+ [outside] + L-Leucine [outside] <=> H+ [inside] + L-Leucine [inside]
  TRANS-RXNBWI-115637.ce.maizeexp.LEU_LEU, rxn05243; dG'0 0.0 +/- 1.3 kcal/mol (Group contribution); BiGG AGP1_7, BAP2_3, BAP3_3, GAP1_11, GNP1_4, LEUt2; also called Branched chain amino acid:H+ symporter (Leucine); L-leucine reversible transport via proton symport; L-leucine transport in/out via proton symport; L-leucine transport out via proton symport
H+ [outside] + L-Isoleucine [outside] <=> H+ [inside] + L-Isoleucine [inside]
  TRANS-RXNBWI-115637.ce.maizeexp.ILE_ILE, rxn05244; dG'0 0.0 +/- 1.3 kcal/mol (Group contribution); BiGG AGP1_6, BAP2_2, BAP3_2, GAP1_10, ILEt2, ILEt2r; also called Branched chain amino acid:H+ symporter (Isoleucine); L-isoleucine reversible transport via proton symport; L-isoleucine transport in via proton symport; L-isoleucine transport out via proton symport
L-Valine [outside] <=> L-Valine [inside]
  TRANS-RXNBWI-115362.ce.maizeexp.VAL_VAL, rxn05245; dG'0 0.0 +/- 1.2 kcal/mol (Group contribution); MetaCyc TRANS-RXN0-269; BiGG VALtex; Rhea 29703, 29704, 29705, 29706; also called Branched chain amino acid:H+ symporter (Valine); EX_val_L_e; L-valine transport via diffusion; TRANS-RXN0-269.cp
H+ [outside] + Folate [outside] <=> H+ [inside] + Folate [inside]
  folate transport via proton simport, rxn05255; BiGG FOLt; Rhea 70159, 70160, 70161, 70162
Fe+3 [outside] <=> Fe+3 [inside]
  TRANS-RXNBWI-115528.ce, rxn05292; BiGG FE3tex; Rhea 34971, 34972, 34973, 34974; also called EX_fe3_e; FE3t4; TRANS-RXNBWI-115528.cd; iron (III) transport
L-Glutamate [outside] + H+ [outside] <=> L-Glutamate [inside] + H+ [inside]
  TRANS-RXNBWI-115637.ce.maizeexp.GLT_GLT, rxn05297; dG'0 0.0 +/- 1.1 kcal/mol (Group contribution); BiGG AGC1_1, GLUt2, GLUt2m, GLUt2n, GLUt2r, GLUt2rpp; also called Amino acid transporter (glu-L); L-glutamate reversible transport via proton symport; L-glutamate transport in via proton symport; L-glutamate transport in/out via proton symporter
L-Glutamate [outside] + Na+ [outside] <=> L-Glutamate [inside] + Na+ [inside]
  Na+/glutamate symport, rxn05298; BiGG GLUt4, GLUt4i, GLUt4pp; Rhea 29031, 29032, 29033, 29034; also called Glutamate:Na+ symporter
H+ [outside] + L-Histidine [outside] <=> H+ [inside] + L-Histidine [inside]
  TRANS-RXNBWI-115637.ce.maizeexp.HIS_HIS, rxn05299; MetaCyc RXN-14653; BiGG AGP1_5, GAP1_9, HIP1, HISt2, HISt2m, HISt2r; Rhea 37047, 37048, 37049, 37050; also called Amino acid transporter (his-L); General amino acid permease AGP1; L-histidine reversible transport via proton symport; L-histidine transport in via proton symport
H+ [outside] + L-Threonine [outside] <=> H+ [inside] + L-Threonine [inside]
  TRANS-RXNBWI-115637.ce.maizeexp.THR_THR, rxn05300; dG'0 0.0 +/- 1.2 kcal/mol (Group contribution); MetaCyc TRANS-RXN-72; BiGG AGP1_13, GAP1_19, GNP1_7, TAT1_5, THRt2, THRt2m; Rhea 28883, 28884, 28885, 28886; also called Amino acid transporter (thr-L); General amino acid permease AGP1; L-threonine reversible transport via proton symport; L-threonine transport in via proton symport
L-Arginine [outside] + H+ [outside] <=> L-Arginine [inside] + H+ [inside]
  TRANS-RXNBWI-115637.ce.maizeexp.ARG_ARG, rxn05303; MetaCyc RXN-22625; BiGG ALP1, ARGt2, ARGt2m, ARGt2r, CAN1_1, GAP1_3; also called Basic amino-acid permease; L-arganine reversible transport via proton symport; L-arganinereversibletransportviaprotonsymport; L-arginine transport in via proton symport
L-Lysine [inside] + H+ [outside] <=> L-Lysine [outside] + H+ [inside]
  L-lysine transport out via proton antiport reversible, rxn05305; MetaCyc TRANS-RXN-401; BiGG LYSt3, LYSt3pp, LYSt3r, LYSt6; Rhea 70795, 70796, 70797, 70798; also called L-lysine transport in via proton antiport; L-lysine transport out via proton antiport; L-lysine:H+ antiport
H+ [outside] + PAN [outside] <=> H+ [inside] + PAN [inside]
  Pantothenate reversible transport via proton symport, rxn05308; BiGG FEN2, PNTOt2
Niacin [outside] <=> Niacin [inside]
  Nicotinate transport (Plasma membrane), rxn05310; BiGG NACUP, NACt, NACtex, NACtpp; also called Nicotinate transport; Nicotinic acid transport via diffusion; Nicotinic acid uptake
Zn2+ [inside] + H+ [outside] + K+ [outside] <=> Zn2+ [outside] + H+ [inside] + K+ [inside]
  ZN2t4, rxn05315; also called zinc transport out via antiport
H+ [outside] + Inosine [outside] <=> H+ [inside] + Inosine [inside]
  TRANS-RXNBWI-115572.ce.maizeexp.INOSINE_INOSINE, rxn05316; MetaCyc TRANS-RXN-108G; BiGG INSt2, INSt2pp, INSt2r, INSt2rpp, U177, U194; Rhea 29963, 29964, 29965, 29966; also called TRANS-RXN-108G.cp; Transport of inosine; inosine transport in via proton symport; inosine transport in via proton symport, reversible
H+ [outside] + Deoxyadenosine [outside] <=> H+ [inside] + Deoxyadenosine [inside]
  Transport of deoxyadenosine, extracellular, rxn05317; MetaCyc TRANS-RXN-108C; BiGG DADNt2, DADNt2pp, U182, U188, U198; Rhea 29979, 29980, 29981, 29982; also called TRANS-RXN-108C.cp; Transport of deoxyadenosine; deoxyadenosine transport in via proton symport; deoxyadenosine:proton symport
H+ [outside] + Adenosine [outside] <=> H+ [inside] + Adenosine [inside]
  TRANS-RXN-203.ce, rxn05318; MetaCyc TRANS-RXN-108A, TRANS-RXN-203; BiGG ADNt2, ADNt2pp, ADNt2r, ADNt2rpp, U174, U185; Rhea 29987, 29988, 29989, 29990; also called TRANS-RXN-108A.cp; Transport of adenosine; adenosine transport in via proton symport; adenosine transport in via proton symport, reversible
H2O [outside] <=> H2O [inside]
  TRANS-RXNBWI-115401.ce.maizeexp.OH_OH, rxn05319; dG'0 0.0 +/- 0.0 kcal/mol (Group contribution); MetaCyc RXN-22387, TRANS-RXN-145, TRANS-RXN0-547, TRANS-RXN0-603; BiGG H2Ot, H2Ot5, H2Oter, H2Otex, H2Otm, H2Otn; Rhea 29667, 29668, 29669, 29670; also called EX_h2o_e; H2O transport; H2O transport via diffusion; H2Otransportviadiffusion
NH3 [outside] <=> NH3 [inside]
  TRANS-RXN-173.ce, rxn05466; dG'0 0.0 +/- 0.0 kcal/mol (Group contribution); MetaCyc RXN-9615, TRANS-RXN-173, TRANS-RXN0-206, TRANS-RXN0-544; BiGG MEP1, MEP2, MEP3, NH3t, NH4t, NH4tex; Rhea 28747, 28748, 28749, 28750; also called Ammonia transport via diffusion; Ammonium transporter MEP1; EX_nh4_e; NH3 transport
CO2 [outside] <=> CO2 [inside]
  CO2 transporter via diffusion, rxn05467; dG'0 0.0 +/- 0.0 kcal/mol (Group contribution); MetaCyc TRANS-RXN0-545; BiGG CO2t, CO2tex, CO2tg, CO2tm, CO2tn, CO2tp; also called CO2 transport; CO2 transport (diffusion); CO2 transport out via diffusion; CO2 transport via diffusion
O2 [outside] <=> O2 [inside]
  TRANS-RXNAVI-26568.ce, rxn05468; dG'0 0.0 +/- 0.0 kcal/mol (Group contribution); MetaCyc TRANS-RXN0-474; BiGG O2t, O2t5i, O2ter, O2tex, O2tm, O2tpp; also called EX_o2_e; O2 transport; O2 transport (diffusion); O2 transport in via diffusion
Pyruvate [outside] + H+ [outside] <=> Pyruvate [inside] + H+ [inside]
  pyruvate reversible transport via proton symport, rxn05469; dG'0 0.0 +/- 0.8 kcal/mol (Group contribution); MetaCyc TRANS-RXN-335; BiGG JEN1_2, PYRt2, PYRt2m, PYRt2p, PYRt2r, PYRt2rpp; Rhea 64720, 64721, 64722, 64723; also called Pyruvate transport via proton symport; Transport of pyruvate; pyruvate transport in via proton symport; pyruvate transport via proton symport
H+ [outside] + Glycolate [outside] <=> H+ [inside] + Glycolate [inside]
  glycolate transport via proton symport, reversible, rxn05470; dG'0 0.0 +/- 0.5 kcal/mol (Group contribution); MetaCyc TRANS-RXN-105; BiGG GLYCLTt2r, GLYCLTt2rpp; Rhea 29411, 29412, 29413, 29414; also called Glycolate transport via proton symport; TRANS-RXN-105.cp; glycolate:proton symport
H+ [outside] + GMP [outside] <=> H+ [inside] + GMP [inside]
  TRANS-RXNBWI-115572.ce.maizeexp.GMP_GMP, rxn05471; also called GMP transport in/out via proton symport; GMP transport via proton symport
H+ [outside] + Saligenin [outside] <=> H+ [inside] + Saligenin [inside]
  2-(hydroxymethyl)phenol transport in/out via proton symport, rxn05472
H+ [outside] + 2-Phosphoglycolate [outside] <=> H+ [inside] + 2-Phosphoglycolate [inside]
  2-Phosphoglycolate transport in/out via proton symport, rxn05473; dG'0 0.0 +/- 0.6 kcal/mol (Group contribution); BiGG 2PGLYCt6ex, 2PGLYCt6pp
H+ [outside] + 2-Phospho-D-glycerate [outside] <=> H+ [inside] + 2-Phospho-D-glycerate [inside]
  D-Glycerate 2-phosphate transport in/out via proton symport, rxn05474; dG'0 0.0 +/- 0.8 kcal/mol (Group contribution); BiGG 2PGt6ex, 2PGt6pp
H+ [outside] + 3-aminobutanoic acid [outside] <=> H+ [inside] + 3-aminobutanoic acid [inside]
  3-aminobutyrate transport in via proton symport, rxn05475; dG'0 0.0 +/- 0.9 kcal/mol (Group contribution)
H+ [outside] + 3'-AMP [outside] <=> H+ [inside] + 3'-AMP [inside]
  3'-AMP transport in/out via proton symport, rxn05476
H+ [outside] + 3'-CMP [outside] <=> H+ [inside] + 3'-CMP [inside]
  3'-CMP transport in via proton symport, rxn05477
H+ [outside] + Gp [outside] <=> H+ [inside] + Gp [inside]
  Guanosine 3'-phsophate transport in/out via proton symport, rxn05478
H+ [outside] + 3-Phosphoglycerate [outside] <=> H+ [inside] + 3-Phosphoglycerate [inside]
  3-Phospho-D-glycerate transport in/out via proton symport, rxn05479; dG'0 0.0 +/- 0.8 kcal/mol (Group contribution); BiGG 3PGt6ex, 3PGt6pp
H+ [outside] + 3'-UMP [outside] <=> H+ [inside] + 3'-UMP [inside]
  3'-UMP transport in via proton symport, rxn05480
H+ [outside] + 5-Methylthio-D-ribose [outside] <=> H+ [inside] + 5-Methylthio-D-ribose [inside]
  5-Methylthio-D-ribose transport in/out via proton symport, rxn05481
H+ [outside] + 6-Phospho-D-gluconate [outside] <=> H+ [inside] + 6-Phospho-D-gluconate [inside]
  6-Phospho-D-gluconate transport in/out via proton symport, rxn05482; BiGG 6PGCt6ex, 6PGCt6pp
L-Lyxitol [outside] <=> L-Lyxitol [inside]
  RXN0-1683.ce.maizeexp.L-ARABITOL_L-ARABITOL, rxn05483; BiGG ABTt; also called L-arabinitol transport via passive diffusion
H+ [outside] + Acetoacetate [outside] <=> H+ [inside] + Acetoacetate [inside]
  acetoacetate transport via proton symport, rxn05484; dG'0 0.0 +/- 0.7 kcal/mol (Group contribution); BiGG ACACt2, ACACt2pp; also called acetoacetatetransportviaprotonsymport
Phosphoenolpyruvate [inside] + N-Acetyl-D-glucosamine [outside] <=> Pyruvate [inside] + N-Acetyl-D-glucosamine 6-phosphate [inside]
  N-Acetyl-D-glucosamine transport via PEP:Pyr PTS, rxn05485; dG'0 -8.4 +/- 0.7 kcal/mol (eQuilibrator); MetaCyc RXN-12634; BiGG ACGApts, ACGAptspp; also called transport of N-acetyl-D-glucosamine by PTS
H+ [outside] + N-Acetyl-D-mannosamine [outside] <=> H+ [inside] + N-Acetyl-D-mannosamine [inside]
  N-acetyl-D-mannosamine proton symport, rxn05486
H+ [outside] + Neu5Ac [outside] <=> H+ [inside] + Neu5Ac [inside]
  N-acetylneuraminate proton symport, rxn05487; MetaCyc TRANS-RXN-25; BiGG ACNAMt2, ACNAMt2pp; Rhea 28987, 28988, 28989, 28990; also called Transport of N-acetylneuraminate
H2O [inside] + ATP [inside] + ACTN [outside] => ADP [inside] + Phosphate [inside] + H+ [inside] + ACTN [inside]
  acetoin transport via ABC system, rxn05489; dG'0 -6.3 +/- 0.1 kcal/mol (eQuilibrator)
H2O [inside] + ATP [inside] + ACTN [inside] => ADP [inside] + Phosphate [inside] + H+ [inside] + ACTN [outside]
  acetoin efflux  via ABC system, rxn05490; dG'0 -6.3 +/- 0.1 kcal/mol (eQuilibrator); also called acetoin efflux via ABC system
H+ [outside] + Adenine [outside] <=> H+ [inside] + Adenine [inside]
  TRANS-RXN-198.ce, rxn05491; MetaCyc TRANS-RXN-198, TRANS-RXN0-447; BiGG ADEt2, ADEt2ir, ADEt2r, ADEt2rpp, FCY21_2, FCY22_2; Rhea 28719, 28720, 28721, 28722; also called Purine-cytosine permease FCY2; Transport of adenine; adenine transport in via proton symport; adenine transport via proton symport (reversible)
H+ [outside] + beta-Alanine [outside] <=> H+ [inside] + beta-Alanine [inside]
  beta-Alanine transport in via proton symport, rxn05495; dG'0 0.0 +/- 0.8 kcal/mol (Group contribution); MetaCyc RXN0-5201; BiGG BALAt2pp, BALAt2r, ala-Bt2; Rhea 29459, 29460, 29461, 29462; also called RXN0-5201.cp; beta-alanine reversible transport via proton symport; beta-alanine:proton symport
L-Alanine [outside] + H+ [outside] <=> L-Alanine [inside] + H+ [inside]
  TRANS-RXNBWI-115637.ce.maizeexp.L-ALPHA-ALANINE_L-ALPHA-ALANINE, rxn05496; dG'0 0.0 +/- 0.8 kcal/mol (Group contribution); MetaCyc RXN0-5202; BiGG AGP1_2, ALAt2, ALAt2pp, ALAt2r, DIP5_2, GAP1_2; Rhea 29443, 29444, 29445, 29446; also called Amino acid transporter (ala-L); General amino acid permease AGP1; L-alanine reversible transport via proton symport; L-alanine transport in via proton symport
AMP [outside] + H+ [outside] <=> AMP [inside] + H+ [inside]
  TRANS-RXNBWI-115572.ce.maizeexp.AMP_AMP, rxn05497; also called AMP transport in/out via proton symport
D-Arabinose [outside] <=> D-Arabinose [inside]
  Transport of arabinose (low affinity), extracellular, rxn05499; BiGG ARAB-Dt, U158; also called D-arabinose reversible transport; Transport of arabinose (low affinity)
H+ [outside] + L-Arabinose [outside] <=> H+ [inside] + L-Arabinose [inside]
  L-arabinose transport via proton symport, rxn05500; BiGG ARBt2, ARBt2ir, ARBt2r, ARBt2rpp; Rhea 28951, 28952, 28953, 28954
Phosphoenolpyruvate [inside] + Ursin [outside] => Pyruvate [inside] + Arbutin-6P [inside]
  arbutin transport via PEP:Pyr PTS, rxn05501; dG'0 -9.1 +/- 0.4 kcal/mol (eQuilibrator); BiGG ARBTptspp; Rhea 34943, 34944, 34945, 34946; also called TRANS-RXN-153.cp; beta-glucoside-specific PTS system IIABC component
H+ [outside] + Phosphoarginine [outside] <=> H+ [inside] + Phosphoarginine [inside]
  L-arginine phosphate transport in/out via proton symport, rxn05502
H2O [inside] + ATP [inside] + ARSENOBETAINE [outside] => ADP [inside] + Phosphate [inside] + H+ [inside] + ARSENOBETAINE [inside]
  arsenobetaine transport in via ABC system, rxn05504; dG'0 -6.3 +/- 0.1 kcal/mol (eQuilibrator)
H+ [outside] + ARSENOBETAINE [outside] <=> H+ [inside] + ARSENOBETAINE [inside]
  arsenobetaine transport in via proton symport, rxn05505
Arsenate [inside] <=> Arsenate [outside]
  Arsenate transporter, rxn05506
Arsenite [inside] <=> Arsenite [outside]
  arsenite transp or ter via unip or t, rxn05507; MetaCyc TRANS-RXN0-551; BiGG ARSt1, ASO3tex; also called TRANS-RXNBWI-115495.ce; arsenite transport via diffusion; arsenite transporter via uniport
H+ [outside] + L-Asparagine [outside] <=> H+ [inside] + L-Asparagine [inside]
  TRANS-RXNBWI-115637.ce.maizeexp.ASN_ASN, rxn05508; MetaCyc TRANS-RXN-262; BiGG AGP1_3, ASNt2, ASNt2m, ASNt2r, ASNt2rpp, ASNt7; also called Asparagine/H+ symporter; General amino acid permease AGP1; L-asparagine reversible transport via proton symport; L-asparagine transport in via proton symport
H+ [outside] + BDOH [outside] <=> H+ [inside] + BDOH [inside]
  Butanediol transport in/out via proton symport, rxn05511; dG'0 0.0 +/- 1.3 kcal/mol (Group contribution)
H2O [inside] + ATP [inside] + butanesulfonate [outside] => ADP [inside] + Phosphate [inside] + H+ [inside] + butanesulfonate [inside]
  butanesulfonate transport via ABC system, rxn05512; dG'0 -6.3 +/- 0.1 kcal/mol (eQuilibrator); BiGG BUTSO3abcpp
H+ [outside] + K+ [outside] + Cd2+ [inside] <=> H+ [inside] + K+ [inside] + Cd2+ [outside]
  cadminum transport out via antiport, rxn05517
Phosphoenolpyruvate [inside] + CELB [outside] => Pyruvate [inside] + cellobiose 6-phoshate [inside]
  cellobiose transport via PEP:Pyr PTS, rxn05518; BiGG CELBpts, CELBptspp; also called cellobiose-specific PTS system IIA component; cellobiose-specific PTS system IIB component; cellobiose-specific PTS system IIC component
H+ [outside] + Chorismate [outside] <=> H+ [inside] + Chorismate [inside]
  chorismate transport in/out via proton symport, rxn05519
Mn2+ [outside] + H+ [outside] + Citrate [outside] <=> Mn2+ [inside] + H+ [inside] + Citrate [inside]
  citrate transport in via Mn complex, rxn05520
H+ [outside] + Citrate [outside] + Ni2+ [outside] <=> H+ [inside] + Citrate [inside] + Ni2+ [inside]
  citrate transport in via Ni complex, rxn05521
H+ [outside] + Citrate [outside] + Co2+ [outside] <=> H+ [inside] + Citrate [inside] + Co2+ [inside]
  citrate transport in via Co complex, rxn05522
Zn2+ [outside] + H+ [outside] + Citrate [outside] <=> Zn2+ [inside] + H+ [inside] + Citrate [inside]
  citrate transport in via Zn complex, rxn05523
CMP [outside] + H+ [outside] <=> CMP [inside] + H+ [inside]
  TRANS-RXNAVI-27988.ce.brachyexp.CMP_CMP, rxn05525; also called CMP transport in/out via proton symport
H+ [outside] + Cytosine [outside] <=> H+ [inside] + Cytosine [inside]
  TRANS-RXN-199.ce, rxn05527; MetaCyc TRANS-RXN-116, TRANS-RXN-199; BiGG CSNt2, CSNt2pp, FCY21_1, FCY22_1, FCY2_1, YGL186C_1; Rhea 29935, 29936, 29937, 29938; also called Purine-cytosine permease FCY2; TRANS-RXN-116.cp; cytosine transport in via proton symport; cytosine:proton symport
H+ [outside] + Cys-Gly [outside] <=> H+ [inside] + Cys-Gly [inside]
  Cys-Gly transport in via symport, rxn05529
H+ [outside] + Dextrin [outside] <=> H+ [inside] + Dextrin [inside]
  Dextrin transport in via proton symport, rxn05531
Glycerone [outside] <=> Glycerone [inside]
  Dihydroxyacetone transport via facilitated diffusion, rxn05532; dG'0 0.0 +/- 1.0 kcal/mol (Group contribution); MetaCyc TRANS-RXN0-559; BiGG DHAt, DHAtex, DHAtpp; also called Dihydroxyacetone transport via diffusion
H2O [inside] + ATP [inside] + gly-glu-L [outside] => ADP [inside] + Phosphate [inside] + H+ [inside] + gly-glu-L [inside]
  Dipeptide transport via ABC system (gly-glu), rxn05534; dG'0 -6.3 +/- 0.1 kcal/mol (eQuilibrator); BiGG DIPEPabc10
H2O [inside] + ATP [inside] + Djenkolate [outside] => ADP [inside] + Phosphate [inside] + H+ [inside] + Djenkolate [inside]
  Djenkolate transporter via ABC system, rxn05548; dG'0 -6.3 +/- 0.1 kcal/mol (eQuilibrator); MetaCyc TRANS-RXN0-508
H2O [inside] + ATP [inside] + Ectoine [outside] => ADP [inside] + Phosphate [inside] + H+ [inside] + Ectoine [inside]
  ecotine transport in via ABC system, rxn05550; dG'0 -6.3 +/- 0.1 kcal/mol (eQuilibrator); Rhea 32787, 32788, 32789, 32790
H2O [inside] + ATP [inside] + ethanesulfonate [outside] => ADP [inside] + Phosphate [inside] + H+ [inside] + ethanesulfonate [inside]
  ethanesulfonate transport via ABC system, rxn05552; dG'0 -6.3 +/- 0.1 kcal/mol (eQuilibrator); BiGG ETHSO3abcpp; also called transport of ethane sulfonate (primary active atp)
H+ [outside] + Ethanol [inside] <=> H+ [inside] + Ethanol [outside]
  ethanol transport out via proton antiport, rxn05553
2 Phosphate [inside] + D-fructose-6-phosphate [outside] <=> 2 Phosphate [outside] + D-fructose-6-phosphate [inside]
  Fructose-6-phosphate transport via phosphate antiport, rxn05554; BiGG F6Pt6_i2
H2O [inside] + ATP [inside] + Fe+2 [outside] => ADP [inside] + Phosphate [inside] + H+ [inside] + Fe+2 [inside]
  iron (II) transport via ABC system, rxn05555; dG'0 -6.3 +/- 0.1 kcal/mol (eQuilibrator); BiGG FE2abc, FE2abcpp; also called iron-IItransportviaABCsystem
H2O [inside] + ATP [inside] + 2 Citrate [outside] + Fe+3 [outside] <=> ADP [inside] + Phosphate [inside] + H+ [inside] + 2 Citrate [inside] + Fe+3 [inside]
  iron (III) dicitrate transport via ABC system, rxn05557; dG'0 -6.3 +/- 0.1 kcal/mol (eQuilibrator); BiGG FEDCabc; also called iron-IIIdicitratetransportviaABCsystem
H2O [inside] + ATP [inside] + Ferroxamine [outside] => ADP [inside] + Phosphate [inside] + H+ [inside] + Ferroxamine [inside]
  Ferroxamine transport via ABC system, rxn05558; dG'0 -6.3 +/- 0.1 kcal/mol (eQuilibrator); BiGG FEOXAMabcpp
Formate [outside] + H+ [outside] <=> Formate [inside] + H+ [inside]
  formate transport in via proton symport, rxn05559; BiGG FORt2, FORt2pp; also called formate transport out via proton symport; formate transport via proton symport (uptake only)